Protein secretion

Organism: Bacillus subtilis 168
Source: SubtiWiki functional category

Parent categories: Information processing > Protein synthesis, modification and degradation

Genes and their functions:
- comC (BSU_28070): genetic competence
   product: processing protease
   reaction: processing and translocation of comGC, comGD, comGE and comGG [PMID 9723928]; Typically cleaves a -Gly-|-Phe- bond to release an N-terminal, basic peptide of 5-8 residues from type IV prepilin, and then N-methylates the new N-terminal amino group, the methyl donor being S-adenosyl-L-methionine (according to UniProt)
   localization: integral membrane protein [PMID 24164455]
- csaA (BSU_19040): protein secretion
   product: molecular chaperone
   reaction: Secretion associated chaperone. Assumed functional analogue of E. coli SecB
   localization: cytoplasm [PMID 10816431]
- dnaK (BSU_25470): protein quality control
   product: class I heat-shock protein (molecular chaperone)
   modification: phosphorylated on Tyr-601 by ptkA, dephosphorylated by ptpZ [PMID 27148221, 17726680]
   localization: cytoplasm (according to Swiss-Prot); membrane-proximal (Spotty) [PMID 16479537]; recruited to the membrane after ethanol stress [PMID 22268681]
- ecsA (BSU_10040): regulation of the secretion apparatus and of intra-membrane proteolysis
   product: ABC transporter (ATP-binding protein)
   localization: membrane associated (via ecsB) [PMID 10092453]
- ecsB (BSU_10050): regulation of the secretion apparatus and of intra-membrane proteolysis
   product: ABC transporter ( membrane protein)
   localization: cell membrane (according to UniProt)
- essB (BSU_31890): export of yfjA, yukE, yxiB, ywqH
   product: membrane pseudokinase-like protein, part of the type VII protein secretion system
   reaction: export of yfjA, yukE, yxiB, ywqH [PMID 39436054, 24828531, 23861817, 11973144]; secretion and delivery of LXG domain toxins [PMID 34280190]
   localization: cell membrane (according to UniProt) [PMID 23861817]
- ffh (BSU_15980): presecretory protein translocation
   product: signal recognition particle (SRP) component
   effectors: (p)ppGpp binds to ffh thus preventing membrane targeting of proteins [PMID 35217658]
   localization: cytoplasm (according to UniProt)
   essential: yes
- flhA (BSU_16390): flagellum and nanotube assembly
   product: part of the type III CORE export apparatus
   localization: cell membrane [PMID 20534509], 8 transmembrane helices [PMID 24064315]
- flhB (BSU_16380): flagellum and nanotube assembly
   product: part of the type III CORE export apparatus
   localization: cell membrane, 4 transmembrane helices [PMID 24064315]
- fliO (BSU_16340): flagellum and nanotube assembly
   product: part of the type III CORE export apparatus
   localization: cell membrane (according to UniProt)
- fliP (BSU_16350): flagellum and nanotube assembly
   product: part of the type III CORE export apparatus
   localization: cell membrane (according to UniProt); flagellum basal body (according to UniProt)
- fliQ (BSU_16360): flagellum and nanotube assembly
   product: part of the type III CORE export apparatus
   localization: cell membrane (according to UniProt); flagellum basal body (according to UniProt)
- fliR (BSU_16370): flagellum and nanotube assembly
   product: part of the type III CORE export apparatus
   localization: cell membrane (according to UniProt); flagellum basal body (according to UniProt)
- ftsY (BSU_15950): protein secretion
   product: signal recognition particle
   localization: cell membrane, peripheral, via N-terminal lipid-binding domain [PMID 19414018]
   essential: yes
- liaH (BSU_33120): resistance against oxidative stress and cell wall antibiotics, protein secretion
   product: accessory subunit of the tatAY-tatCY protein secretion complex
   localization: variable (spotty) protein [PMID 16479537]; throughout the cytoplasm under non-inducing conditions [PMID 24666271]; co-localizes with liaI in distinct static spots at the cytoplasma membrane under stress conditions [PMID 24666271]
- lspA (BSU_15450): protein secretion
   product: signal peptidase II
   EC: 3.4.23.36
   reaction: Release of signal peptides from bacterial membrane prolipoproteins. Hydrolyzes -Xaa-Yaa-Zaa-|-(S,diacylglyceryl)Cys-, in which Xaa is hydrophobic (preferably Leu), and Yaa (Ala or Ser) and Zaa (Gly or Ala) have small, neutral side chains (according to UniProt)
   localization: cell membrane (according to UniProt)
- mstX (BSU_31321): unknown
   product: MISTIC
   localization: integral membrane protein that folds autonomously into the membrane, bypassing the cellular translocon machinery [PMID 15731457]
- prsA (BSU_09950): protein folding
   product: post-translocation molecular chaperone
   EC: 5.2.1.8
   reaction: catalyses the post-translocational folding of exported proteins [PMID 20487272], required for folding of [[penicillin-binding proteins]] (pbpA, pbpB, pbpC, pbpD) [PMID 20487272]; [protein]-peptidylproline (ω=180) => [protein]-peptidylproline (ω=0) (according to UniProt)
   modification: PrsA is a lipoprotein with a N-acetyl-S-diacyl-glyceryl-cysteine structure [PMID 22303020]
   localization: membrane associated (lipoprotein) [PMID 22303020]; distinct spots organized in a helical pattern along the cell membrane [PMID 20487272]
   essential: yes
- rasP (BSU_16560): control of cell division, and sigV and sigW activity
   product: intramembrane protease
   reaction: cleaves ftsL, rsiV and rsiW; cleaves signal peptides after release of the secreted proteins [PMID 21810987]
   localization: cell membrane [PMID 18763711]
- rnc (BSU_15930): processing and degradation of RNA molecules
   product: endoribonuclease III
   reaction: Endonucleolytic cleavage to 5'-phosphomonoester (according to UniProt); cleaves 16S rRNA 2 nts downstream of the 3' end [PMID 26883633]; cleaves both 5'- and 3'-sites of the small cytoplasmic RNA precursor (scr); degradation of txpA mRNA-FFCE5AD9E04E6D5F7970E89781C545E7DBDF45F0 RNA duplex (encoded on the Skin element) [PMID 23300471]; degradation of yonT mRNA-SR6 RNA duplex (encoded on the [[SP-beta prophage]]) [PMID 23300471]; degradation of the roxS-ytdI and roxS-sucC RNA duplexes [PMID 25643072]; cleaves RNA within long-range intramolecular structures [PMID 39883015]
   localization: cytoplasm (according to Swiss-Prot)
   essential: yes
- scr (BSU_misc_RNA_2): presecretory protein translocation
   product: small cytoplasmic RNA (scRNA, 4.5S RNA)
   essential: yes
- secA (BSU_35300): protein secretion
   product: preprotein translocase subunit (ATPase)
   reaction: ATP  ADP + Pi + preprotein translocation; required for membrane targeting of divIVA [PMID 24592260]
   cofactors: Mg
   effectors: anionic phospholipids, preprotein, secY, signal peptides (even when added in trans) [PMID 19924216]
   localization: mainly in the cytoplasm [PMID 38474341]; a small fraction is statically associated with the cell membrane [PMID 38474341]
   essential: yes
- secDF (BSU_27650): protein secretion
   product: preprotein translocase subunit (ATPase)
   localization: membrane [PMID 18763711]
- secE (BSU_01000): protein secretion
   product: preprotein translocase subunit
   localization: cell membrane (according to UniProt)
   essential: yes
- secG (BSU_33630): protein secretion
   product: preprotein translocase subunit
   localization: cell membrane (according to UniProt)
- secY (BSU_01360): protein secretion
   product: preprotein translocase subunit
   localization: membrane [PMID 18763711]
   essential: yes
- sipS (BSU_23310): protein secretion
   product: signal peptidase I
   EC: 3.4.21.89
   reaction: Cleavage of hydrophobic, N-terminal signal or leader sequences from secreted and periplasmic proteins (according to UniProt); intra-membrane cleavage and thus inactivation of rsiV between A66 and M67 [PMID 25275625]
   localization: cell membrane (according to UniProt)
- sipT (BSU_14410): protein secretion
   product: signal peptidase I
   reaction: Cleavage of hydrophobic, N-terminal signal or leader sequences from secreted and periplasmic proteins (according to UniProt)
   localization: cell membrane (according to UniProt)
- sipU (BSU_04010): protein secretion
   product: signal peptidase I
   reaction: Cleavage of hydrophobic, N-terminal signal or leader sequences from secreted and periplasmic proteins (according to UniProt)
   localization: cell membrane (according to UniProt)
- sipV (BSU_10490): protein secretion
   product: signal peptidase I
   reaction: Cleavage of hydrophobic, N-terminal signal or leader sequences from secreted and periplasmic proteins (according to UniProt)
   localization: cell membrane (according to UniProt)
- sipW (BSU_24630): biofilm formation
   product: signal peptidase I
   reaction: important for biofilm formation on a solid surface, but not required at an air-liquid interface [PMID 22328672]; Cleavage of hydrophobic, N-terminal signal or leader sequences from tasA and tapA [PMID 10049401, 10559173]
   localization: membrane [PMID 22328672]
- spoIIIAB (BSU_24420): activation of sigG
   product: component of a type III secretion system
   localization: membrane protein [PMID 18485064]
- spoIIIAC (BSU_24410): activation of sigG
   product: component of a type III secretion system
   localization: membrane protein [PMID 18485064]
- spoIIIAD (BSU_24400): activation of sigG
   product: component of a type III secretion system
   localization: membrane protein [PMID 18485064]
- spoIIIAE (BSU_24390): activation of sigG
   product: component of a type III secretion system
   localization: membrane protein [PMID 18485064], insertion into the membrane requires yidC1 [PMID 18485064]
- spoIIIAF (BSU_24380): activation of sigG
   product: component of a type III secretion system
   localization: membrane protein [PMID 18485064]
- spoIIIAG (BSU_24370): activation of sigG
   product: component of a type III secretion system
   localization: membrane protein, in membranes that surround the forespore, this requires SpoIIIAH and SpoIIQ [PMID 19609349, 18485064]; forms an oligomeric ring-like conduit in the space between the mother cell and forespore membranes [PMID 27681621]
- spoIIIAH (BSU_24360): activation of sigG, forespore encasement by the spore coat
   product: part of the transmembrane channel linking the mother cell and the forespore
   reaction: required for forespore encasement by the spore coat [PMID 22171814]
   localization: membrane protein, forms a transmembrane channel linking the mother cell and the forespore (with spoIIQ) [PMID 22431604, 22431613, 22171814, 18485064]; proper recruitment to the sporulation septum on the mother cell side requires spoIIQ [PMID 23834622]
- tatAC (BSU_17710): TAT protein secretion
   product: component of the twin-arginine translocation pathway
   localization: cell membrane (according to UniProt)
- tatAD (BSU_02630): TAT protein secretion
   product: component of the twin-arginine translocation pathway
   reaction: translocation of phoD [PMID 19395490]
   localization: membrane (according to Swiss-Prot), forms foci at the division sites and cell poles, localization requires interaction with tatCD or tatCY [PMID 19395490]
- tatAY (BSU_05980): TAT protein secretion
   product: component of the twin-arginine translocation pathway
   reaction: secretion of efeB and of ykuE; delivers qcrA to the membrane [PMID 23256564]
   localization: cell membrane (according to Swiss-Prot)
- tatCD (BSU_02640): TAT protein secretion
   product: component of the twin-arginine translocation pathway
   reaction: translocation of phoD [PMID 19395490]
   localization: cell membrane [PMID 19616508]
- tatCY (BSU_05990): TAT protein secretion
   product: component of the twin-arginine translocation pathway
   reaction: secretion of efeB and ykuE; delivers qcrA to the membrane [PMID 23256564]
   localization: cell membrane (according to Swiss-Prot), Polar (Septum) [PMID 16479537]
- yhcS (BSU_09200): anchoring of proteins to the cell wall
   product: sortase
   reaction: C-terminal anchoring of proteins to the cell wall
   localization: membrane (according to UniProt)
- yidC1 (BSU_41040): membrane insertion of proteins and protein secretion
   product: membrane protein translocase
   reaction: membrane protein translocase, facilitates insertion of spoIIIAE into the membrane [PMID 18485064]
   localization: membrane [PMID 18763711]
- yidC2 (BSU_23890): membrane insertion of proteins and protein secretion
   product: Sec-independent membrane protein translocase
   localization: membrane [PMID 22864117]
- ylxM (BSU_15970): presecretory protein translocation
   product: putative signal recognition particle (SRP) component
- yrbF (BSU_27700): protein secretion
   product: Sec translocon accessory complex subunit
   localization: cell membrane (according to UniProt)
- yueB (BSU_31860): export of yfjA, yukE, yxiB, ywqH
   product: part of the type VII protein secretion system, receptor for phage SPPI
   reaction: receptor for phage SPP1 [PMID 15576783]; required for depolarization of the cytoplasmic membrane upon binding of phage SPP1 [PMID 22154073]; export of yfjA, yukE, yxiB, ywqH [PMID 39436054, 24828531, 23861817, 11973144]; secretion and delivery of LXG domain toxins [PMID 34280190]
   localization: cell membrane [PMID 15576783, 23861817], localizes preferentially to the cell poles [PMID 21705600]; exposed to the surface [PMID 16481324]; cytoplasm (homogeneous) [PMID 16479537]
- yueC (BSU_31850): export of yfjA, yukE, yxiB, ywqH
   product: part of the type VII protein secretion system
   reaction: export of yfjA, yukE, yxiB, ywqH [PMID 39436054, 24828531, 23861817, 11973144]; secretion and delivery of LXG domain toxins [PMID 34280190]
   localization: cell membrane (according to UniProt) [PMID 23861817]
- yukB (BSU_31875): export of yfjA, yukE, yxiB, ywqH [PMID 39436054, 24828531, 23861817, 11973144]
   product: membrane FtsK/spoIIIE-like ATPase, part of the type VII protein secretion system
   reaction: export of yfjA, yukE, yxiB, ywqH [PMID 39436054, 24828531, 23861817, 11973144]; secretion and delivery of LXG domain toxins [PMID 34280190]
   localization: membrane (according to SwissProt) [PMID 23861817]; cytoplasm (Homogeneous) [PMID 16479537]
- yukD (BSU_31900): export of yfjA, yukE, yxiB, ywqH
   product: ubiquitin-like protein, part of the type VII protein secretion system, putative bacteriocin
   reaction: export of yfjA, yukE, yxiB, ywqH [PMID 39436054, 24828531, 23861817, 11973144]; secretion and delivery of LXG domain toxins [PMID 34280190]
- yukE (BSU_31910): secretion and delivery of LXG domain toxins
   product: LXG domain toxin delivery factor
   reaction: secretion and delivery of LXG domain toxins [PMID 34280190]
   localization: secreted, by the type VII protein secretion system yukD-essB-yukB-yueB-yueC [PMID 24828531, 23861817]
